Reaction: all-trans-lycopene + 4 a reduced two electron carrier = 15-cis-phytoene + 4 Acceptor
Not balanced or not checked.
Compounds:
- all-trans-lycopene (MNXM1364638; chebi:15948), C40H56, charge 0, SMILES CC(C)=CCC/C(C)=C/C=C/C(C)=C/C=C/C(C)=C/C=C/C=C(C)/C=C/C=C(C)/C=C/C=C(\C)CCC=C(C)C
- a reduced two electron carrier (MNXM36; metacycM:Donor-H2), H4*, charge 0, SMILES [H][*]([H])([H])[H]
- 15-cis-phytoene (MNXM1370262; chebi:27787), C40H64, charge 0, SMILES CC(C)=CCC/C(C)=C/CC/C(C)=C/CC/C(C)=C/C=C\C=C(/C)CC/C=C(\C)CC/C=C(\C)CCC=C(C)C
- Acceptor (MNXM8975; keggC:C00028)

The same reaction in each source database:
- MetaCyc: 15-cis-phytoene + 4 an oxidized electron carrier => all-trans-lycopene + 4 a reduced two electron carrier
- ModelSEED: 15-cis-Phytoene + 4 Acceptor = Lycopene + 4 Donor-H2

Names: CrtI (ambiguous); 15-cis-phytoene:acceptor oxidoreductase (lycopene-forming); 4-step phytoene desaturase; RXN-12414.c; four-step phytoene desaturase; phytoene desaturase (ambiguous); phytoene desaturase (lycopene-forming)
EC numbers: 1.3.99.31 (phytoene desaturase (lycopene-forming))
Source identifiers: MetaCyc RXN-12414, ModelSEED rxn22880
MetaNetX MNXR117536
